IL9R: innate immunity interactions
Curated in InnateDB. Organism: Homo sapiens.

- IL9R interacts with JAK1 (physical association). anti bait coimmunoprecipitation, T cell, T-cell lymphoma cell, PMID 8756628; affinity chromatography technology, PMID 8756628
- IL9R interacts with Kat5 (physical association). anti tag coimmunoprecipitation, T cell, lymphoid cell line, PMID 10486269
- IL9R interacts with Vcp (physical association). anti tag coimmunoprecipitation, T cell, lymphoid cell line, PMID 11086075
- IL9R interacts with Ywhaz (physical association). two hybrid, PMID 10642536; anti tag coimmunoprecipitation, embryonic kidney cell line, PMID 10642536; pull down, embryonic kidney cell line, PMID 10642536